4,4-difluoro-5,7-dimethyl-4-bora-3a,4a-diaza-s-indacene-3-hexadecanoic acid
Homo sapiens, Comparative Toxicogenomics Database, MeSH C543305

Effects on cell and tissue processes:
- [Dexamethasone affects fatty acid transport] which results in increased uptake of 4,4-difluoro-5,7-dimethyl-4-bora-3a,4a-diaza-s-indacene-3-hexadecanoic acid, in Hep G2 Cells (PMID 35589016)
- Mifepristone inhibits the reaction [[Dexamethasone affects fatty acid transport] which results in increased uptake of 4,4-difluoro-5,7-dimethyl-4-bora-3a,4a-diaza-s-indacene-3-hexadecanoic acid], in Hep G2 Cells (PMID 35589016)
